Source: MetaCyc pathway diagram

Processes:
1. ATP + anthranilate + coenzyme A <=> anthraniloyl-CoA + diphosphate + AMP
   catalysed by: benzoate-CoA ligase; RauF; anaerobic aminobenzoate-CoA ligase; aerobic 2-aminobenzoate-CoA ligase type 2; PqsA; aerobic 2-aminobenzoate-CoA ligase type I; anthranilate-CoA ligase; benzoate-CoA ligase (anaerobic)
2. anthraniloyl-CoA + 2 malonyl-CoA + 2 H+ => 3 coenzyme A + 3 CO2 + 2-methyl-4-hydroxyquinoline
   catalysed by: 4-hydroxy-2-methylquinoline synthase (RauD, RauE, RauC); 4-hydroxy-2-methylquinoline synthase complex (AuaB, AuaE, AuaC, AuaD)
3. (2E,6E)-farnesyl diphosphate + 2-methyl-4-hydroxyquinoline => diphosphate + aurachin D
   catalysed by: AuaA [membrane]; RauB
4. aurachin D + O2 + NADPH + H+ => NADP+ + H2O + 9'-hydroxy-aurachin D
5. NADPH + O2 + H+ + 9'-hydroxy-aurachin D => aurachin RE + NADP+ + H2O
   catalysed by: RauA

The pathway described above is: aurachin RE biosynthesis

Identifier: PWY-7405
